Relations of Homo sapiens INSR in PANTHER, through Pathway Commons
The pairs below are inferred automatically from reactions and complexes. Any citations are for those, not for the pair itself.

INSR catalyses a step that precedes the step catalysed by INPP5A; INPPL1.